# pbi2

Organism: Schizosaccharomyces pombe
Source: Gene Ontology annotations (PomBase)

Repressed targets (1):
- isp6 (SPAC4A8.04), vacuolar serine protease Isp6: target of endopeptidase inhibitor activity, direct assay, PMID 8312388

Regulator gene: SPCC338.12, proteinase B inhibitor Pbi2
